# NUP54
Organism: Homo sapiens

Complexes listed under this subunit:
p62_complex: NUP62, NUP54, NUP58 [SIGNOR]
NUP54 x4 [PDB; PDB:4jnu, PDB:7n8r, PDB:4jnv]
NUP54 x4, NUP58 x4 [PDB, hu.MAP, hu.MAP3; PDB:4jo9, PDB:4jo7]
Nsp1p complex: NUP62, NUP54, NUP93, NUP58 [Compleat; PMID 7688296]
NUP155 x6, NUP62 x4, NUP54 x4, NUP93 x4, NUP205 x4, NUP58 x4 [PDB; PDB:7per, PDB:5ijn]
NUP155 x6, NUP62 x4, NUP188 x2, NUP54 x4, NUP93 x4, NUP205 x2, NUP58 x4 [PDB; PDB:5ijo]
HT_DM_Cluster152: UGT2B11, SAG, ARRB2, ARR3, ARRB1, UGT2B15, UGT8, UGT3A2, UGT3A1, NUP54, LRRTM1 [Compleat; PMID 22036573]